MNXR150209: reaction in the MetaNetX namespace

Reaction: 3-Carbamoyl-2-phenylpropionic acid (MNXM6085) = 5-Phenyl-1,3-oxazinane-2,4-dione (MNXM6125)
Not balanced or not checked.

The same reaction in each source database:
- ModelSEED rxn11839: 5-Phenyl-1,3-oxazinane-2,4-dione = 3-Carbamoyl-2-phenylpropionic acid
